Rps6ka2 (MGI:MGI:1342290)
GO-CAM causal activity model. Organism: Mus musculus.

Annotated activities:
- Rps6ka2 acts causally upstream of or within positive regulation of gene expression (input Klk1b26) [direct assay: PMID 16585392]
- Rps6ka2 acts causally upstream of or within cardiac muscle cell apoptotic process [direct assay: PMID 16585392]
- Rps6ka2 acts causally upstream of or within protein phosphorylation [direct assay: PMID 15526037]
- Rps6ka2 acts causally upstream of or within brain renin-angiotensin system [direct assay: PMID 16585392]
- Rps6ka2 acts causally upstream of or within oocyte maturation [direct assay: PMID 15526037]
- Rps6ka2 acts causally upstream of or within heart contraction [direct assay: PMID 16585392]
- Rps6ka2 acts causally upstream of or within peptidyl-serine phosphorylation (occurs in fibroblast) [direct assay: PMID 7508917]
- Rps6ka2 acts causally upstream of or within negative regulation of meiotic nuclear division [direct assay: PMID 15526037]
- Rps6ka2 acts causally upstream of or within regulation of protein processing [mutant phenotype: PMID 16585392]
- Rps6ka2 acts causally upstream of or within heart development [direct assay: PMID 16585392]
- Rps6ka2 acts causally upstream of or within cellular response to carbohydrate stimulus [direct assay: PMID 16585392]
- Rps6ka2 has protein binding; input Fbxo5 [physical interaction: PMID 15526037]
- Rps6ka2 has protein kinase activity [direct assay: PMID 15526037]
- Rps6ka2 has protein serine/threonine kinase activity; occurs in fibroblast [direct assay: PMID 7508917]
- Rps6ka2 has protein serine/threonine/tyrosine kinase activity [sequence orthology: PMID 22797923]
- Rps6ka2 has ribosomal protein S6 kinase activity [direct assay: PMID 16585392]
Other statements:
- Rps6ka2 (located in cytoplasm) [direct assay: PMID 15526037]
- Rps6ka2 (located in spindle) [direct assay: PMID 15509711]